Pathway: AMP biosynthesis via de novo pathway
Organism: Trichodesmium erythraeum (strain IMS101)

Class: Purine metabolism

Sub-pathway: AMP from IMP
Step 1 of 2: Adenylosuccinate synthetase, gene purA (Tery_3282), UniProt Q10ZD0, EC 6.3.4.4
  IMP + L-aspartate + GTP = N(6)-(1,2-dicarboxyethyl)-AMP + GDP + phosphate + 2 H(+) [RHEA:15753]
  Cofactors: Mg(2+)
  Location: Cytoplasm
  Evidence for the pathway: by sequence model
